MNXR155620: Diacylglycerol kinase(18:2(9Z,12Z)/18:1(9Z))

Reaction: 1,2-Diacyl-sn-glycerol(18:2(9Z,12Z)/18:1(9Z)) + ATP = 1-9,12-octadecadienoyl-2-9-octadecenoyl-sn-glycerol-3-phosphate + ADP
Not balanced or not checked.
Compounds:
- 1,2-Diacyl-sn-glycerol(18:2(9Z,12Z)/18:1(9Z)) (MNXM1091555; biggM:12dgr182n61819Z)
- ATP (MNXM3; chebi:30616), C10H12N5O13P3, charge -4, SMILES NC1=NC=NC2=C1N=CN2[C@@H]1O[C@H](COP(=O)([O-])OP(=O)([O-])OP(=O)([O-])[O-])[C@@H](O)[C@H]1O
- 1-9,12-octadecadienoyl-2-9-octadecenoyl-sn-glycerol-3-phosphate (MNXM1093565; biggM:pa182n61819Z)
- ADP (MNXM40333; chebi:456216), C10H12N5O10P2, charge -3, SMILES NC1=NC=NC2=C1N=CN2[C@@H]1O[C@H](COP(=O)([O-])OP(=O)([O-])[O-])[C@@H](O)[C@H]1O

The same reaction in each source database:
- BiGG DAGK_LNA_OLE_c (Diacylglycerol kinase(18:2(9Z,12Z)/18:1(9Z))): ADP C10H12N5O10P2 + H+ + 1-9,12-octadecadienoyl-2-9-octadecenoyl-sn-glycerol-3-phosphate = ATP C10H12N5O13P3 + 1,2-Diacyl-sn-glycerol(18:2(9Z,12Z)/18:1(9Z))
